An enzyme

## Reaction
L-arginine + 2-oxoglutarate + O2 = L-glutamate 5-semialdehyde + guanidine + succinate + CO2 (overall reaction)
(1a) L-arginine + 2-oxoglutarate + O2 = 5-hydroxy-L-arginine + succinate + CO2
(1b) 5-hydroxy-L-arginine = L-glutamate 5-semialdehyde + guanidine

## Reactions in KEGG
L-Arginine + 2-Oxoglutarate + Oxygen <=> L-Glutamate 5-semialdehyde + Guanidine + Succinate + CO2 (R09785)
2-Oxoglutarate + L-Arginine + Oxygen <=> Succinate + CO2 + 5-Hydroxy-L-arginine (R10081)
5-Hydroxy-L-arginine <=> Guanidine + L-Glutamate 5-semialdehyde (R10082)

## Substrates
L-arginine; 2-oxoglutarate; O2; 5-hydroxy-L-arginine

## Products
L-glutamate 5-semialdehyde; guanidine; succinate; CO2; 5-hydroxy-L-arginine

This enzyme is 2-oxoglutarate/L-arginine monooxygenase/decarboxylase (succinate-forming).
EC 1.14.20.7
Class: Oxidoreductases > Acting on paired donors, with incorporation or reduction of molecular oxygen > With 2-oxoglutarate as one donor, and the other dehydrogenated
Systematic name: L-arginine,2-oxoglutarate:oxygen oxidoreductase (succinate-forming)
Also called: ethene-forming enzyme; ethylene-forming enzyme; EFE

## Comment
This is one of two simultaneous reactions catalysed by the enzyme, which is responsible for ethene (ethylene) production in bacteria of the Pseudomonas syringae group. In the other reaction [EC 1.13.12.19, 2-oxoglutarate dioxygenase (ethene-forming)] the enzyme catalyses the dioxygenation of 2-oxoglutarate forming ethene and three molecules of carbon dioxide.The enzyme catalyses two cycles of the ethene-forming reaction for each cycle of the succinate-forming reaction, so that the stoichiometry of the products ethene and succinate is 2:1. The product of the enzyme, L-glutamate 5-semialdehyde, exists in equilibrium with the cyclic form (S)-1-pyrroline-5-carboxylate.

## Orthologs
2-oxoglutarate dioxygenase / 2-oxoglutarate/L-arginine monooxygenase/decarboxylase (efe, K21815)

## History
EC 1.14.20.7 created 2011 as EC 1.14.11.34, transferred 2018 to EC 1.14.20.7, modified 2023

## References
Nagahama K et al. Purification and properties of an ethylene-forming enzyme from Pseudomonas syringae pv. phaseolicola PK2. J Gen Microbiol 137:2281-6 (1991) PMID:1770346
Fukuda H et al. Two reactions are simultaneously catalyzed by a single enzyme: the arginine-dependent simultaneous formation of two products, ethylene and succinate, from 2-oxoglutarate by an enzyme from Pseudomonas syringae. Biochem Biophys Res Commun 188:483-9 (1992) PMID:1445291
Fukuda H et al. Molecular cloning in Escherichia coli, expression, and nucleotide sequence of the gene for the ethylene-forming enzyme of Pseudomonas syringae pv. phaseolicola PK2. Biochem Biophys Res Commun 188:826-32 (1992) PMID:1445325
Martinez S et al. Structures and Mechanisms of the Non-Heme Fe(II)- and 2-Oxoglutarate-Dependent Ethylene-Forming Enzyme: Substrate Binding Creates a Twist. J Am Chem Soc 139:11980-11988 (2017) PMID:28780854
